# alkane,reduced-rubredoxin:oxygen 1-oxidoreductase
KEGG reaction R02281

Equation
Alkane + 2 Reduced rubredoxin + Oxygen + 2 H+ <=> 2 Oxidized rubredoxin + Primary alcohol + H2O

Compounds
* H2O (C00001, H2O)
* Oxygen (C00007, O2)
* H+ (C00080, H)
* Primary alcohol (C00226, CH3OR)
* Reduced rubredoxin (C00340)
* Oxidized rubredoxin (C00435)
* Alkane (C01371, HR)

Pathways
* Fatty acid degradation (map00071)

Enzymes
* alkane 1-monooxygenase (EC 1.14.15.3)

Orthologs
* alkane 1-monooxygenase (alkB1_2, alkM, K00496)

Comment
* general reaction (see R02879)
* Oxidized rubredoxin is re-reduced by NAD(P)H (see R02000, R02002)
